EIF4H (eukaryotic translation initiation factor 4H)
Signalling relations curated in SPIKE. Organism: Homo sapiens.

- Interacts with: EIF4A2 [PMID 19203580]; IKBKE (Y2H) [PMID 17145710, 17353931]; MCC (Y2H) [PMID 17145710]; EIF1B (Y2H) [PMID 17145710]; C11orf68 (Y2H) [PMID 16189514, 17145710]